RPS6KA6: pathway-derived functional interactions
Reactome functional interaction network. Organism: Homo sapiens.

RPS6KA6 acts on [catalysis, same complex, shared input] AP2A1, AP2A2, AP2B1, AP2M1, AP2S1, CLTA, CLTC, L1CAM, SH3GL2.
RPS6KA6 acts on [catalysis] FOS, SRF.
RPS6KA6 is acted on by [catalysis] MAPK15, MAPK3, MAPK6, MAPK7.